Intestinal lipid absorption

Organism: Homo sapiens
Source: Reactome R-HSA-8963678; GO: intestinal lipid absorption (GO:0098856)

Niemann-Pick C1 Like 1 (NPC1L1) protein in enterocytes is critical for intestinal cholesterol and phytosterol absorption, and is the target of the drug ezetimibe (Davis et al. 2004).
References, PMID: 15173162

Parent pathway: Intestinal absorption

Steps (the source gives no order; links and order are inferred where one step's product is used by another):

1. NPC1L1 binds ezetimibe
Equation: EZE [extracellular region] + NPC1L1-1 [plasma membrane] -> NPC1L1:ezetimibe [plasma membrane]
Human NPC1L1, associated with the plasma membrane, binds ezetimibe and becomes incapable of mediating cholesterol uptake. The molecular mechanisms of cholesterol transport and ezetimibe inhibition, however, remain unclear (Garcia-Calvo et al. 2005; Weinglass et al. 2008).
Where:
  EZE = ezetimibe [Guide to Pharmacology:6816]
  NPC1L1:ezetimibe = complex of EZE, NPC1L1-1
References, PMID: 18187582, 15928087
Next: step 2

2. NPC1L1-mediated cholesterol uptake
Equation: CHOL [extracellular region] -> CHOL [cytosol]
Enzyme or catalyst: NPC1L1-1 [plasma membrane], cholesterol transfer activity
Inhibited by: NPC1L1:ezetimibe [plasma membrane]
Dietary cholesterol is taken up into enterocytes from the gut lumen in a reaction mediated by plasma membrane-associated NPC1L1 protein. This role for NPC1L1 was first observed in studies of a mouse model system (Altman et al. 2004). Subsequent studies of human cultured cells confirmed the participation of NPC1L1 in cholesterol transport across membranes but suggested that this transport process might not be a major factor in dietary cholesterol uptake (Davies et al. 2005). Detailed studies in Maden-Darby canine kidney cells, both mediated by endogenous (canine) NPC1L1 and by overexpressed human protein, indicate a major role for NPC1L1 in the uptake of extracellular cholesterol. These studies have also shown that ezetimibe binds both human and canine proteins and renders them incapable of mediating cholesterol uptake. The molecular mechanisms of cholesterol transport and ezetimibe inhibition, however, remain unclear (Weinglass et al. 2008).
Where:
  CHOL = cholesterol
References, PMID: 18187582, 14976318, 15671032
Follows, from another pathway: Digestion of cholesterol esters by extracellular CEL (bile salt-dependent lipase) (in Digestion of dietary lipid)

3. NPC1L1-mediated phytosterol uptake
Equation: phytosterols [extracellular region] -> phytosterols [cytosol]
Enzyme or catalyst: NPC1L1-1 [plasma membrane], cholesterol transfer activity
Dietary phytosterols (sterols derived from plants) are taken up into enterocytes from the gut lumen. The reaction is thought to be mediated by plasma membrane-associated NPC1L1 protein. Detailed studies in Maden-Darby canine kidney cells, both mediated by endogenous (canine) NPC1L1 and by overexpressed human protein, indicate a major role for NPC1L1 in the uptake of extracellular sterol. These studies have also shown that ezetimibe binds both human and canine proteins and renders them incapable of mediating sterol uptake. The molecular mechanisms of cholesterol transport and ezetimibe inhibition, however, remain unclear (Weinglass et al. 2008).
References, PMID: 18187582

Participating genes (1): NPC1L1